# RPS6KA5
Organism: Homo sapiens
Identifier: O75582
Protein name: Ribosomal protein S6 kinase alpha-5

Regulation collected from pathway and interaction resources:
1. MAPK1 (Mitogen-activated protein kinase 1) activates RPS6KA5 [ACSN, BEL-Large-Corpus, CA1, Cui2007, ELM, HPRD, HPRD-phos, KEGG, KEGG-MEDICUS, Kinexus, NCI-PID, PhosphoNetworks, PhosphoSite, SIGNOR, SignaLink3, Wang, dbPTM, iPTMnet, phosphoELM; PMID 11274345, 12697810, 15187187, 15547943, 16393692, 17052211, 17255949, 19541618, 19565474, 20506250, 9687510, 15568999, 23047924, 11994045, 19651622, 20068231, 14578350, 15302935, 15684425, 17117922, 11018520, 11940578, 12414794, 18267068, 21071413, 23331499]
2. MAPK14 (Mitogen-activated protein kinase 14) activates RPS6KA5 [ACSN, BEL-Large-Corpus, CA1, Cui2007, ELM, HINT, HPRD, HPRD-phos, InnateDB, IntAct, KEGG-MEDICUS, Kinexus, Lit-BM-17, Macrophage, PhosphoNetworks, PhosphoSite, RLIMS-P, Reactome, SIGNOR, SPIKE, Wang, iPTMnet, phosphoELM; PMID 11274345, 15140942, 15187187, 16393692, 19436832, 20506250, 21614932, 9687510, 15568999, 23047924, 10922375, 33961781, 11994045, 14578350, 19651622, 20068231, 11157753, 20936779, 15302935, 15684425, 17117922, 26186194, 18813292, 19940164]
3. MAPK3 (Mitogen-activated protein kinase 3) activates RPS6KA5 [ACSN, Cui2007, HPRD, HPRD-phos, KEGG-MEDICUS, Kinexus, Macrophage, NCI-PID, PhosphoNetworks, PhosphoSite, SIGNOR, SPIKE, Wang, iPTMnet, phosphoELM; PMID 11274345, 12697810, 15187187, 15547943, 16393692, 17052211, 17255949, 19541618, 19565474, 20506250, 11994045, 19651622, 20068231, 14578350, 15302935, 15568999, 15684425, 18813292, 11018520, 12414794, 11891214, 19251839]
4. MAPK11 (Mitogen-activated protein kinase 11) activates RPS6KA5 [ACSN, Cui2007, HPRD, Reactome, SIGNOR, SignaLink3, Wang, iPTMnet; PMID 11274345, 15140942, 15187187, 16393692, 19436832, 20506250, 21614932, 9687510, 21071413, 23331499]
5. MAPK12 (Mitogen-activated protein kinase 12) activates RPS6KA5 [ACSN, Wang; PMID 11274345, 15140942, 15187187, 16393692, 19436832, 20506250, 21614932]
6. MAPK13 (Mitogen-activated protein kinase 13) activates RPS6KA5 [ACSN, Wang; PMID 11274345, 15140942, 15187187, 16393692, 19436832, 20506250, 21614932]
7. RPS6KA5 (Ribosomal protein S6 kinase alpha-5) activates RPS6KA5 [HINT, Kinexus, NetPath, PhosphoSite, SIGNOR, dbPTM, iPTMnet, phosphoELM; PMID 20382163, 35859861, 15302935, 15568999, 15684425, 12628924, 19690332]
8. CSNK2A1 (Casein kinase II subunit alpha) acts on RPS6KA5 [PhosphoSite, iPTMnet, phosphoELM; PMID 20044958]
9. MYC (Myc proto-oncogene protein) inhibits RPS6KA5 [SPIKE; PMID 17093053]
10. Signalling regulators without a cited paper, each activates RPS6KA5: EPHB2 [KEGG]; LPAR4 [Wang]; MAP2K1, MAPKAPK2 [Cui2007, Wang]
11. AR (Androgen receptor) regulates transcription of RPS6KA5 [HTRIdb; PMID 20610535]
12. FOXP3 (Forkhead box protein P3) regulates transcription of RPS6KA5 [HTRIdb; PMID 20554955]
13. NR3C1 (Glucocorticoid receptor) induces transcription of RPS6KA5 [ExTRI, NTNU.Curated; PMID 23831393]
14. Transcription factors without a cited paper, each regulates transcription of RPS6KA5: MYC [KEGG, RegNetwork, TRED, DoRothEA confidence D]
15. hsa-miR-148a targets the mRNA of RPS6KA5 [miRTarBase, miRecords; PMID 20406806]
16. Phosphorylation at Ser212 by RPS6KA5 [KEA, PhosphoSite, SIGNOR, phosphoELM; PMID 15568999]
17. Phosphorylation at Ser360 by MAPK1 [BEL-Large-Corpus, KEA, NCI-PID, PhosphoNetworks, PhosphoSite, SIGNOR, dbPTM, phosphoELM; PMID 11994045, 15568999, 11018520, 11940578, 12414794, 9687510]; MAPK3 [KEA, NCI-PID, PhosphoNetworks, PhosphoSite, SIGNOR, phosphoELM; PMID 11994045, 15568999, 11018520, 12414794]; MAPK14 [BEL-Large-Corpus, KEA, PhosphoNetworks, PhosphoSite, Reactome, SIGNOR, phosphoELM; PMID 11994045, 15568999]; MAPK11 [Reactome, SIGNOR; PMID 9687510]
18. Phosphorylation at Ser376 by MAPK3 [HPRD, KEA, PhosphoSite, SIGNOR, phosphoELM; PMID 11994045, 19651622, 20068231, 14578350, 15302935, 15568999, 15684425]; MAPK1 [HPRD, KEA, PhosphoSite, SIGNOR, phosphoELM; PMID 11994045, 19651622, 20068231, 14578350, 15302935, 15568999, 15684425]; MAPK14 [HPRD, KEA, PhosphoSite, Reactome, SIGNOR, phosphoELM; PMID 11994045, 19651622, 20068231, 14578350, 15302935, 15568999, 15684425]; RPS6KA5 [HPRD, KEA, PhosphoSite, RLIMS-P, SIGNOR, phosphoELM; PMID 15302935, 15568999, 15684425, 26030901, 26305102]
19. Phosphorylation at Ser381 by RPS6KA5 [HPRD, KEA, PhosphoSite, SIGNOR, phosphoELM; PMID 15568999]
20. Phosphorylation at Thr581 by MAPK1 [HPRD, KEA, NCI-PID, PhosphoNetworks, PhosphoSite, SIGNOR, dbPTM, phosphoELM; PMID 11994045, 14578350, 15568999, 11018520, 11940578, 12414794, 18267068]; MAPK3 [HPRD, KEA, NCI-PID, PhosphoNetworks, PhosphoSite, SIGNOR, phosphoELM; PMID 11994045, 14578350, 15568999, 11018520, 12414794]; MAPK14 [BEL-Large-Corpus, HPRD, KEA, PhosphoNetworks, PhosphoSite, Reactome, SIGNOR, phosphoELM; PMID 11994045, 14578350, 15568999]; MAPK11 [Reactome, SIGNOR; PMID 9687510]
21. Phosphorylation at Thr700 by MAPK1 [KEA, dbPTM; PMID 17117922]; MAPK14 [KEA, RLIMS-P; PMID 17117922]; MAPK11 [SIGNOR; PMID 9687510]
22. Phosphorylation at Ser750 by RPS6KA5 [KEA, PhosphoSite, SIGNOR, phosphoELM; PMID 15568999]
23. Phosphorylation at Ser752 by RPS6KA5 [KEA, PhosphoSite, SIGNOR, phosphoELM; PMID 15568999]
24. Phosphorylation at Ser757 by CSNK2A1 [PhosphoSite]
25. Phosphorylation at Ser758 by RPS6KA5 [KEA, PhosphoSite, SIGNOR, phosphoELM; PMID 15568999]; CSNK2A1 [PhosphoSite, phosphoELM]
26. Phosphorylation at Ser759 by CSNK2A1 [PhosphoSite]
27. Phosphorylation at Ser760 by CSNK2A1 [PhosphoSite]
28. Phosphorylation at Thr793 by CSNK2A1 [PhosphoSite]
29. Binding partners, no direction known: CSNK2B [HINT, IntAct; PMID 32707033, 33961781, 21988832]; MAP3K20 [InnateDB, IntAct, Lit-BM-17; PMID 21988832]

Intercellular roles and location: intracellular, receptor
SIGNOR pathways: Adipogenesis; Malignant Melanoma; P38 Signaling
NetPath pathways: Brain-derived neurotrophic factor (BDNF); Epidermal growth factor receptor (EGFR); T Cell Receptor (TCR); Transforming growth factor beta (TGF-beta) receptor; Tumor necrosis factor (TNF) alpha
SignaLink pathways: Receptor tyrosine kinase